Possible Homo sapiens genes, matched automatically to the figure's text: MYD88, IL33, APCS

Caption: A model for the requirement of upregulated expression of nutrient transporters for the enhanced proliferation of NK cells during MCMV infection. Following infection and inflammation, multiple pathways govern the proliferation of NK cells. Inflammatory cytokines, as well as the activating receptor Ly49H, contribute to the higher metabolic activity of proliferating NK cells. Among the multiple pathways, the MyD88 pathway plays an imperative role in NK cell proliferation. Higher expression of nutrient transporters is required to support the enhanced proliferation of NK cells during MCMV infection.
Paper: Expression of Nutrient Transporters on NK Cells During Murine Cytomegalovirus Infection Is MyD88-Dependent. Abrar Ul Haq Khan, et al. Front Immunol. 2021;12:654225. PMC8177011, F7
Pathway figure: Expression of Nutrient Transporters on NK Cells During Murine Cytomegalovirus Infection Is MyD88-Dependent
